Pathway figure: Biosynthesis pathway of brassinosteroids [167,170]
Paper: Recent Advances in Postharvest Application of Exogenous Phytohormones for Quality Preservation of Fruits and Vegetables. Sbulelo Mwelase, et al. Plants (Basel). 2024 Nov;13(22). PMC11598769, F8

Caption: The biosynthesis pathway of brassinosteroids [167,170]. Red arrows represent a predominant 8-step brassinosteroid biosynthetic pathway using campestanol-independent subroutes. Blue arrows represent a 10-step campestanol-dependent brassinosteroid biosynthetic pathway. CPD, constitutive photomorphogenesis and dwarfism; DET2, de-etiolated 2; DWF4, dwarf 4; ROT3/CYP90D1, rotundifolia 3/cytochrome P450 90D1
